# TPP regulon

Organism: Synechocystis sp. PCC 6803
Source: RegPrecise 3
Regulator type: RNA regulatory element
Size: 1 genes in 1 operons
Method: comparative genomics reconstruction; positions are relative to the first gene's start codon

Regulated operons:
Operon thiC
  Element: GCCATAGCTAGGGGT... at -102 (score 63)
  thiC (slr0118): Phosphomethylpyrimidine synthase

Biological process: Thiamine biosynthesis
Effector: Thiamine pyrophosphate
Regulator family: RF00059
Regulog: TPP - Cyanobacteria
